D-glycero-D-manno-heptose 7-phosphate biosynthesis in Salmonella choleraesuis (strain SC-B67)

Class: Carbohydrate biosynthesis

Sub-pathway: D-glycero-alpha-D-manno-heptose 7-phosphate and D-glycero-beta-D-manno-heptose 7-phosphate from sedoheptulose 7-phosphate
Step 1 of 1: Phosphoheptose isomerase, gene gmhA (SCH_0311), UniProt Q57SU4, EC 5.3.1.28
  2 D-sedoheptulose 7-phosphate = D-glycero-alpha-D-manno-heptose 7-phosphate + D-glycero-beta-D-manno-heptose 7-phosphate [RHEA:27489]
  Cofactors: Zn(2+)
  Location: Cytoplasm
  Evidence for the pathway: by sequence model
